Left side:
- a 3'-end 2',3'-cyclophospho-uridine-RNA: GENERIC:17385; reactive part 3'-terminal uridine 2',3'-cyclic phosphate residue (CHEBI:85644)
- H2O [water]: CHEBI:15377; formula H2O, charge 0; SMILES O
Right side:
- a 3'-end 3'-phosphouridine-RNA: GENERIC:17391; reactive part 3'-terminal uridine 3'-phosphate residue (CHEBI:176589)
- H(+) [hydron]: CHEBI:15378; formula H, charge 1; SMILES [H+]
Reaction SMILES (left to right): *P(=O)([O-])OC[C@H]1O[C@@H](N2C=CC(=O)NC2=O)[C@@H]2OP(=O)([O-])O[C@@H]21.[H]O[H]>>*P(=O)([O-])OC[C@H]1O[C@@H](N2C=CC(=O)NC2=O)[C@H](O)[C@@H]1OP(=O)([O-])[O-].[H+]
Status: approved, chemically balanced.

Literature: PMID:28887445

These participants make up RHEA:67928: a 3'-end 2',3'-cyclophospho-uridine-RNA + H2O = a 3'-end 3'-phosphouridine-RNA + H(+)
